# MAP4K5
Type: protein
Organism: Homo sapiens
Identifier: Q9Y4K4
Protein name: Mitogen-activated protein kinase kinase kinase kinase 5

Curated causal relations that act on it:
KRAS (GTPase KRas) up-regulates MAP4K5 (indirect).
  Evidence (PMID 9949177; Homo sapiens, leukemia cell): Bcr-abl_mediated ras activation is crucial for the ability of bcr-abl to activate gckr and is consistent with the previously known requirement for ras in bcr-abl_induced sapk activation how ras activates gckr remains enigmatic.

CRK (Adapter molecule crk) up-regulates the activity of MAP4K5 by binding.
  Evidence (PMID 9788432; in vitro): Two novel candidates for signalling partners of Crk family adapter proteins, the hematopoietic progenitor kinase 1 (HPK1) and the kinase homologous to SPS1/STE20 (KHS), were found to bind with great selectivity to the first SH3 domains of c-Crk and CRKL. These results make it likely that HPK1 and KHS participate in the signal transduction of Crk family adapter proteins in certain cell types.